MNXR154847: Beta alanyl L glycine transport via ABC system periplasm

Reaction: Beta alanylL glycine (MNXM1092593) [side 1] + H(+) (MNXM1) [side 1] + ADP (MNXM40333) [side 1] + phosphate (MNXM9) [side 1] = Beta alanylL glycine (MNXM1092593) [side 2] + ATP (MNXM3) [side 1] + H2O (WATER) [side 1]
Mass and charge balanced. Transport between compartments.
Compounds:
- Beta alanylL glycine (MNXM1092593; biggM:balagly)
- H(+) (MNXM1; mnx:PROTON), H, charge 1, SMILES [H+]
- ADP (MNXM40333; chebi:456216), C10H12N5O10P2, charge -3, SMILES NC1=NC=NC2=C1N=CN2[C@@H]1O[C@H](COP(=O)([O-])OP(=O)([O-])[O-])[C@@H](O)[C@H]1O
- phosphate (MNXM9; chebi:43474), HO4P, charge -2, SMILES [H]OP(=O)([O-])[O-]
- ATP (MNXM3; chebi:30616), C10H12N5O13P3, charge -4, SMILES NC1=NC=NC2=C1N=CN2[C@@H]1O[C@H](COP(=O)([O-])OP(=O)([O-])OP(=O)([O-])[O-])[C@@H](O)[C@H]1O
- H2O (WATER; mnx:WATER), H2O, charge 0, SMILES [H]O[H]

The same reaction in each source database:
- BiGG BALAGLYabcpp (Beta alanyl L glycine transport via ABC system periplasm): ADP C10H12N5O10P2 [cytosol] + H+ [cytosol] + Phosphate [cytosol] + Beta alanylL glycine [cytosol] = ATP C10H12N5O13P3 [cytosol] + H2O H2O [cytosol] + Beta alanylL glycine [periplasm]
